Reactions of EC class 2.4.1 outside named pathways (BKMS-react) (part 1 of 7)

- cis-p-coumarate glucosyltransferase (EC 2.4.1.209): UDP-glucose + cis-p-coumarate = 4'-O-beta-D-glucosyl-cis-p-coumarate + UDP
   note: natural substrates
   ids: KEGG R05324; MetaCyc 2.4.1.209-RXN; BRENDA BR29475
- limonoid glucosyltransferase (EC 2.4.1.210): UDP-glucose + limonin + H2O = glucosyl-limonin + UDP
   note: open D-ring is necessary (see R08462+R08859); natural substrates
   ids: KEGG R05325; MetaCyc 2.4.1.210-RXN; BRENDA BR29476
- 1,3-beta-galactosyl-N-acetylhexosamine phosphorylase (EC 2.4.1.211): beta-D-galactopyranosyl-(1->3)-N-acetyl-D-glucosamine + phosphate = alpha-D-galactopyranose 1-phosphate + N-acetyl-D-glucosamine
   note: natural substrates
   ids: KEGG R05326,R06057; MetaCyc 2.4.1.211-RXN; BRENDA BR29477,BS401304
- hydroquinone glucosyltransferase (EC 2.4.1.218); flavonol 7-O-beta-glucosyltransferase (EC 2.4.1.237); phenol beta-glucosyltransferase (EC 2.4.1.35); cyanohydrin beta-glucosyltransferase (EC 2.4.1.85): UDP-glucose + hydroquinone = UDP + hydroquinone-O-beta-D-glucopyranoside
   note: natural substrates
   ids: KEGG R05769; MetaCyc 2.4.1.218-RXN; BRENDA BR36939
- levansucrase (EC 2.4.1.10): sucrose + [6)-beta-D-fructofuranosyl-(2->]n alpha-D-glucopyranoside = D-glucose + [6)-beta-D-fructofuranosyl-(2->]n+1 alpha-D-glucopyranoside
   note: natural substrates
   ids: MetaCyc RXN-9068; BRENDA BR44132
- tRNA-queuosine alpha-mannosyltransferase (EC 2.4.1.110): GDP-alpha-D-mannose + queuosine34 in tRNAAsp = GDP + O-4''-alpha-D-mannosylqueuosine34 in tRNAAsp
   note: natural substrates, nucleotide
   ids: MetaCyc 2.4.1.110-RXN; BRENDA BR44140
- monoterpenol beta-glucosyltransferase (EC 2.4.1.127): UDP-glucose + (-)-menthol = UDP + (-)-menthyl O-beta-D-glucoside
   note: natural substrates
   ids: KEGG R02179; MetaCyc 2.4.1.127-RXN; BRENDA BR44151
- sucrose synthase (EC 2.4.1.13): NDP-alpha-D-glucose + D-fructose = NDP + sucrose
   note: natural substrates, nucleotide
   ids: KEGG R07256; MetaCyc RXN-6222; BRENDA BR44154
- maltose synthase (EC 2.4.1.139): 2 alpha-D-glucose 1-phosphate + H2O = maltose + 2 phosphate
   note: natural substrates
   ids: KEGG R00957,R06061; MetaCyc MALTOSE-SYNTHASE-RXN; BRENDA BR44157
- UDP-N-acetylglucosamine-dolichyl-phosphate N-acetylglucosaminyltransferase (EC 2.4.1.153): UDP-N-acetyl-alpha-D-glucosamine + dolichyl phosphate = UDP + dolichyl N-acetyl-alpha-D-glucosaminyl phosphate
   note: natural substrates, polymer
   ids: KEGG R01008; MetaCyc 2.4.1.153-RXN; BRENDA BR44160
- 13-hydroxydocosanoate 13-beta-glucosyltransferase (EC 2.4.1.158): UDP-glucose + 13-hydroxydocosanoate = UDP + 13-beta-D-glucosyloxydocosanoate
   note: natural substrates
   ids: KEGG R04127; MetaCyc HYDROXYDOCOSANOATE-TRANS-RXN; BRENDA BR44163
- flavonol-3-O-glucoside L-rhamnosyltransferase (EC 2.4.1.159): UDP-beta-L-rhamnose + a flavonol 3-O-beta-D-glucoside = UDP + a flavonol 3-O-[alpha-L-rhamnosyl-(1->6)-beta-D-glucoside]
   note: natural substrates
   ids: KEGG R03880; MetaCyc 2.4.1.159-RXN; BRENDA BR44164
- pyridoxine 5'-O-beta-D-glucosyltransferase (EC 2.4.1.160): UDP-glucose + pyridoxine = UDP + 5'-O-beta-D-glucosylpyridoxine
   note: natural substrates
   ids: KEGG R01912; MetaCyc 2.4.1.160-RXN; BRENDA BR44166
- aldose beta-D-fructosyltransferase (EC 2.4.1.162): alpha-D-aldosyl1 beta-D-fructoside + D-aldose2 = D-aldose1 + alpha-D-aldosyl2 beta-D-fructoside
   note: natural substrates, generic
   ids: KEGG R04422; MetaCyc ALDOSE-BETA-FRUCTOSYLTRANSFERASE-RXN; BRENDA BR44168
- sucrose 6F-alpha-galactosyltransferase (EC 2.4.1.167): UDP-alpha-D-galactose + sucrose = UDP + 6F-alpha-D-galactosylsucrose
   note: natural substrates
   ids: KEGG R00809,R06130; MetaCyc 2.4.1.167-RXN; BRENDA BR44171
- isoflavone 7-O-glucosyltransferase (EC 2.4.1.170): UDP-glucose + an isoflavone = UDP + an isoflavone 7-O-beta-D-glucoside
   note: natural substrates
   ids: KEGG R07332; MetaCyc ISOFLAVONE-7-O-GLUCOSYLTRANSFERASE-RXN; BRENDA BR44174
- methyl-ONN-azoxymethanol beta-D-glucosyltransferase (EC 2.4.1.171): UDP-glucose + methyl-ONN-azoxymethanol = UDP + cycasin
   note: natural substrates
   ids: KEGG R03547; MetaCyc 2.4.1.171-RXN; BRENDA BR44175
- gibberellin beta-D-glucosyltransferase (EC 2.4.1.176): UDP-glucose + gibberellin = UDP + gibberellin 2-O-beta-D-glucoside
   note: natural substrates
   ids: KEGG R03680; MetaCyc GIBBERELLIN-BETA-GLUCOSYLTRANSFERASE-RXN; BRENDA BR44177,BS370367
- alizarin 2-beta-glucosyltransferase (EC 2.4.1.103); hydroxyanthraquinone glucosyltransferase (EC 2.4.1.181): UDP-glucose + an hydroxyanthraquinone = UDP + a glucosyloxyanthraquinone
   note: natural substrates
   ids: KEGG R04108; MetaCyc 2.4.1.181-RXN; BRENDA BR44179
- flavanone 7-O-beta-glucosyltransferase (EC 2.4.1.185): UDP-glucose + a flavanone = UDP + a flavanone 7-O-beta-D-glucoside
   note: natural substrates
   ids: KEGG R07333; MetaCyc 2.4.1.185-RXN; BRENDA BR44181
- nuatigenin 3beta-glucosyltransferase (EC 2.4.1.192): UDP-glucose + (20S,22S,25S)-22,25-epoxyfurost-5-ene-3beta,26-diol = UDP + (20S,22S,25S)-22,25-epoxyfurost-5-ene-3beta,26-diol 3-O-beta-D-glucoside
   note: natural substrates
   ids: KEGG R04577; MetaCyc 2.4.1.192-RXN; BRENDA BR44188
- sarsapogenin 3beta-glucosyltransferase (EC 2.4.1.193): UDP-glucose + (25S)-5beta-spirostan-3beta-ol = UDP + (25S)-5beta-spirostan-3beta-ol 3-O-beta-D-glucoside
   note: natural substrates
   ids: KEGG R04359; MetaCyc 2.4.1.193-RXN; BRENDA BR44189
- high-mannose-oligosaccharide beta-1,4-N-acetylglucosaminyltransferase (EC 2.4.1.197): UDP-N-acetyl-D-glucosamine + O-mannopyranosyl-alpha-1,3-[O-mannopyranosyl-alpha-1,3-(O-mannopyranosyl-alpha-1,6)-O-mannopyranosyl-alpha-1,6]-O-mannopyranosyl-beta-1,4-N-acetyl-D-glucosamine = UDP + O-mannopyranosyl-alpha-1,3-O-mannopyranosyl-alpha-1,3-(O-mannopyranosyl-alpha-1,6)-[N-acetylglucosamine-beta-1,4-O-mannopyranosyl-alpha-1,6]-O-mannopyranosyl-beta-1,4-N-acetyl-D-glucosamine
   note: natural substrates
   ids: MetaCyc 2.4.1.197-RXN; BRENDA BR44190
- galactogen 6beta-galactosyltransferase (EC 2.4.1.205): UDP-alpha-D-galactose + galactogen = UDP + (1->6)-beta-D-galactosylgalactogen
   note: natural substrates
   ids: KEGG R03679; MetaCyc 2.4.1.205-RXN; BRENDA BR44192
- 1,3-beta-oligoglucan phosphorylase (EC 2.4.1.30); 1,3-beta-D-glucan phosphorylase (EC 2.4.1.97): [(1->3)-beta-D-glucosyl]n + phosphate = [(1->3)-beta-D-glucosyl]n-1 + alpha-D-glucose 1-phosphate
   note: natural substrates, polymer
   ids: KEGG R03116,R06018; MetaCyc 13-BETA-OLIGOGLUCAN-PHOSPHORYLASE-RXN; BRENDA BR44211
- hydroquinone glucosyltransferase (EC 2.4.1.218); phenol beta-glucosyltransferase (EC 2.4.1.35); cyanohydrin beta-glucosyltransferase (EC 2.4.1.85); flavonol 3-O-glucosyltransferase (EC 2.4.1.91): UDP-glucose + a phenol = UDP + an aryl beta-D-glucoside
   note: general reaction; natural substrates, generic
   ids: KEGG R01240; MetaCyc PHENOL-BETA-GLUCOSYLTRANSFERASE-RXN; BRENDA BR44216,BS259630
- steroid N-acetylglucosaminyltransferase (EC 2.4.1.39): UDP-N-acetyl-alpha-D-glucosamine + estradiol-17alpha 3-D-glucuronoside = UDP + 17alpha-(N-acetyl-D-glucosaminyl)-estradiol 3-D-glucuronoside
   note: natural substrates
   ids: KEGG R04451; MetaCyc 2.4.1.39-RXN; BRENDA BR44219
- undecaprenyl-phosphate mannosyltransferase (EC 2.4.1.54); dolichyl-phosphate beta-D-mannosyltransferase (EC 2.4.1.83): GDP-alpha-D-mannose + undecaprenyl phosphate = GDP + D-mannosyl-1-phosphoundecaprenol
   note: natural substrates
   ids: KEGG R07257; MetaCyc 2.4.1.54-RXN; BRENDA BR44234,BS401018
- arylamine glucosyltransferase (EC 2.4.1.71): UDP-glucose + an arylamine = UDP + an N-D-glucosylarylamine
   note: natural substrates, generic
   ids: KEGG R02388; MetaCyc ARYLAMINE-GLUCOSYLTRANSFERASE-RXN; BRENDA BR44245
- glycosaminoglycan galactosyltransferase (EC 2.4.1.74): UDP-alpha-D-galactose + glycosaminoglycan = UDP + D-galactosylglycosaminoglycan
   note: natural substrates
   ids: KEGG R03981; MetaCyc 2.4.1.74-RXN; BRENDA BR44247
- xylosylprotein 4-beta-galactosyltransferase (EC 2.4.1.133); lactose synthase (EC 2.4.1.22); beta-N-acetylglucosaminylglycopeptide beta-1,4-galactosyltransferase (EC 2.4.1.38); N-acetyllactosamine synthase (EC 2.4.1.90): UDP-alpha-D-galactose + N-acetyl-D-glucosamine = UDP + N-acetyllactosamine
   note: natural substrates
   ids: KEGG R01205,R06055; MetaCyc N-ACETYLLACTOSAMINE-SYNTHASE-RXN; SABIO-RK 7173,8527; BRENDA BR44259,BS354154
- hydroquinone glucosyltransferase (EC 2.4.1.218); phenol beta-glucosyltransferase (EC 2.4.1.35); acylphloroglucinol glucosyltransferase (EC 2.4.1.358); NDP-glycosyltransferase (EC 2.4.1.384); flavonol 3-O-glucosyltransferase (EC 2.4.1.91): UDP-glucose + a flavonol = UDP + a flavonol 3-O-beta-D-glucoside
   note: natural substrates
   ids: KEGG R03267; MetaCyc FLAVONOL-3-O-GLUCOSYLTRANSFERASE-RXN; BRENDA BR44260,BS259642
- sn-glycerol-3-phosphate 1-galactosyltransferase (EC 2.4.1.96): UDP-alpha-D-galactose + sn-glycerol 3-phosphate = UDP + 1-O-alpha-D-galactosyl-sn-glycerol 3-phosphate
   note: natural substrates
   ids: KEGG R00854; MetaCyc 2.4.1.96-RXN; BRENDA BR44265
- sterol 3beta-glucosyltransferase (EC 2.4.1.173): UDP-glucose + a sterol = UDP + a sterol 3-beta-D-glucoside
   note: general reaction; natural substrates
   ids: KEGG R02113; MetaCyc STEROL-GLUCOSYLTRANSFERASE-RXN; BRENDA BR47485
- 2,4-dihydroxy-7-methoxy-2H-1,4-benzoxazin-3(4H)-one 2-D-glucosyltransferase (EC 2.4.1.202): UDP-alpha-D-glucose + 2,4-dihydroxy-7-methoxy-2H-1,4-benzoxazin-3(4H)-one = UDP + (2R)-4-hydroxy-7-methoxy-3-oxo-3,4-dihydro-2H-1,4-benzoxazin-2-yl beta-D-glucopyranoside
   note: natural substrates
   ids: KEGG R04579; MetaCyc RXN-7022; SABIO-RK 9155; BRENDA BR47491,BS354620
- phosphatidylinositol N-acetylglucosaminyltransferase (EC 2.4.1.198): UDP-N-acetyl-alpha-D-glucosamine + 1-phosphatidyl-1D-myo-inositol = UDP + 6-(N-acetyl-alpha-D-glucosaminyl)-1-phosphatidyl-1D-myo-inositol
   note: natural substrates
   ids: KEGG R02654; MetaCyc 2.4.1.198-RXN; BRENDA BR47512
- alpha-1,3-glucan synthase (EC 2.4.1.183): UDP-glucose + [alpha-D-glucosyl-(1->3)]n = UDP + [alpha-D-glucosyl-(1->3)]n+1
   note: natural substrates, polymer
   ids: KEGG R03996,R06045; MetaCyc ALPHA-13-GLUCAN-SYNTHASE-RXN; BRENDA BR47522
- lactosylceramide beta-1,3-galactosyltransferase (EC 2.4.1.179): UDP-alpha-D-galactose + beta-D-galactosyl-(1->4)-beta-D-glucosyl-R = UDP + beta-D-galactosyl-(1->3)-beta-D-galactosyl-(1->4)-beta-D-glucosyl-R
   note: natural substrates, generic, protein
   ids: KEGG R04431; MetaCyc 2.4.1.179-RXN; BRENDA BR47536
- sn-glycerol-3-phosphate 2-alpha-galactosyltransferase (EC 2.4.1.137): UDP-alpha-D-galactose + sn-glycerol 3-phosphate = UDP + 2-(alpha-D-galactosyl)-sn-glycerol 3-phosphate
   note: natural substrates
   ids: KEGG R00853; MetaCyc 2.4.1.137-RXN; BRENDA BR47561
- alizarin 2-beta-glucosyltransferase (EC 2.4.1.103): UDP-glucose + 1,2-dihydroxy-9,10-anthraquinone = UDP + 1-hydroxy-2-(beta-D-glucosyloxy)-9,10-anthraquinone
   note: natural substrates
   ids: KEGG R03573; MetaCyc ALIZARIN-2-BETA-GLUCOSYLTRANSFERASE-RXN; BRENDA BR47645
- cytokinin 7-beta-glucosyltransferase (EC 2.4.1.118): UDP-glucose + an N6-alkylaminopurine = UDP + an N6-alkylaminopurine-7-beta-D-glucoside
   note: natural substrates, generic
   ids: KEGG R04071,R08369; MetaCyc CYTOKININ-7-BETA-GLUCOSYLTRANSFERASE-RXN; BRENDA BR47646
- hydroxycinnamate 4-beta-glucosyltransferase (EC 2.4.1.126); flavonol 7-O-beta-glucosyltransferase (EC 2.4.1.237); phenol beta-glucosyltransferase (EC 2.4.1.35): UDP-glucose + trans-4-hydroxycinnamate = UDP + 4-O-beta-D-glucosyl-4-hydroxycinnamate
   note: natural substrates
   ids: KEGG R02951; MetaCyc 2.4.1.126-RXN; BRENDA BR47647
- flavanone 7-O-glucoside 2''-O-beta-L-rhamnosyltransferase (EC 2.4.1.236): UDP-L-rhamnose + Flavanone 7-O-beta-D-glucoside <=> UDP + Flavanone 7-O-[alpha-L-rhamnosyl-(1->2)-beta-D-glucoside]
   note: natural substrates
   ids: KEGG R07337; MetaCyc RXN-5001; BRENDA BR48513
- flavonol-3-O-glucoside glucosyltransferase (EC 2.4.1.239): UDP-glucose + a flavonol 3-O-beta-D-glucoside = UDP + a flavonol 3-O-beta-D-glucosyl-(1->2)-beta-D-glucoside
   note: natural substrates
   ids: KEGG R07339; MetaCyc 2.4.1.239-RXN; BRENDA BR48516
- flavonol-3-O-glycoside glucosyltransferase (EC 2.4.1.240): UDP-glucose + a flavonol 3-O-beta-D-glucosyl-(1->2)-beta-D-glucoside = UDP + a flavonol 3-O-beta-D-glucosyl-(1->2)-beta-D-glucosyl-(1->2)-beta-D-glucoside
   note: natural substrates
   ids: KEGG R07340; MetaCyc 2.4.1.240-RXN; BRENDA BR48517
-  (EC 2.4.1); loliose synthase (EC 2.4.1.B1): UDP-galactose + sucrose = UDP + loliose
   note: natural substrates
   ids: MetaCyc RXN-9934; BRENDA BR48579
- sterol 27-beta-glucosyltransferase (EC 2.4.1.385): UDP-alpha-D-glucose + a 27-hydroxysteroid = UDP + a sterol 27-beta-D-glucoside
   note: natural substrates, generic
   ids: MetaCyc RXN-22458; BRENDA BR49079
- cyanidin-3-O-glucoside 2''-O-glucuronosyltransferase (EC 2.4.1.254): UDP-alpha-D-glucuronate + cyanidin 3-O-beta-D-glucoside = UDP + cyanidin 3-O-(2-O-beta-D-glucuronosyl)-beta-D-glucoside
   note: natural substrates
   ids: MetaCyc RXN-11756; BRENDA BR49311
- kojibiose phosphorylase (EC 2.4.1.230); nigerose phosphorylase (EC 2.4.1.279): 3-O-alpha-D-glucopyranosyl-D-glucopyranose + phosphate = D-glucose + beta-D-glucose 1-phosphate
   note: natural substrates
   ids: MetaCyc RXN-12958; BRENDA BR50052
- rhamnopyranosyl-N-acetylglucosaminyl-diphospho-decaprenol beta-1,4/1,5-galactofuranosyltransferase (EC 2.4.1.287): 2 UDP-alpha-D-galactofuranose + alpha-L-rhamnopyranosyl-(1->3)-N-acetyl-alpha-D-glucosaminyl-diphospho-trans,octacis-decaprenol = 2 UDP + beta-D-galactofuranosyl-(1->5)-beta-D-galactofuranosyl-(1->4)-alpha-L-rhamnopyranosyl-(1->3)-N-acetyl-alpha-D-glucosaminyl-diphospho-trans,octacis-decaprenol
   note: natural substrates
   ids: MetaCyc RXN-13597; BRENDA BR50184
- anthocyanin 3-O-sambubioside 5-O-glucosyltransferase (EC 2.4.1.295): UDP-alpha-D-glucose + an anthocyanidin 3-O-beta-D-sambubioside = UDP + an anthocyanidin 5-O-beta-D-glucoside 3-O-beta-D-sambubioside
   note: natural substrates
   ids: MetaCyc RXN-13963; BRENDA BR50418
- anthocyanidin 3-O-glucoside 2''-O-glucosyltransferase (EC 2.4.1.297): UDP-alpha-D-glucose + an anthocyanidin 3-O-beta-D-glucoside = UDP + an anthocyanidin 3-O-sophoroside
   note: natural substrates
   ids: MetaCyc RXN-13965; BRENDA BR50420
- cyanidin 3-O-rutinoside 5-O-glucosyltransferase (EC 2.4.1.116); anthocyanidin 3-O-glucoside 5-O-glucosyltransferase (EC 2.4.1.298): UDP-alpha-D-glucose + an anthocyanidin 3-O-beta-D-glucoside = UDP + an anthocyanidin 3,5-di-O-beta-D-glucoside
   note: natural substrates
   ids: MetaCyc RXN-13966; BRENDA BR50421
- chloroorienticin B synthase (EC 2.4.1.311): dTDP-beta-L-4-epi-vancosamine + desvancosaminyl-vancomycin = dTDP + chloroorienticin B
   note: natural substrates
   ids: MetaCyc RXN-14838; BRENDA BR50660
- vancomycin aglycone glucosyltransferase (EC 2.4.1.310): UDP-alpha-D-glucose + vancomycin aglycone = UDP + devancosaminyl-vancomycin
   note: natural substrates
   ids: MetaCyc RXN-14837; BRENDA BR50661
- devancosaminyl-vancomycin vancosaminetransferase (EC 2.4.1.322): dTDP-beta-L-vancosamine + devancosaminyl-vancomycin = dTDP + vancomycin
   note: natural substrates
   ids: MetaCyc RXN-15235; BRENDA BR50952
- 7-deoxyloganetin glucosyltransferase (EC 2.4.1.324): UDP-alpha-D-glucose + 7-deoxyloganetin = UDP + 7-deoxyloganin
   note: natural substrates
   ids: MetaCyc RXN-15236; BRENDA BR50954
- sucrose 6F-phosphate phosphorylase (EC 2.4.1.329): sucrose 6F-phosphate + phosphate = alpha-D-glucopyranose 1-phosphate + beta-D-fructofuranose 6-phosphate
   note: natural substrates
   ids: MetaCyc RXN-15605; SABIO-RK 14152; BRENDA BR51082,BS457747
- 1,2-alpha-glucosylglycerol phosphorylase (EC 2.4.1.332): 2-O-alpha-D-glucopyranosyl-glycerol + phosphate = beta-D-glucose 1-phosphate + glycerol
   note: natural substrates
   ids: MetaCyc RXN-15619; BRENDA BR51112
- dolichyl N-acetyl-alpha-D-glucosaminyl phosphate 3-beta-D-2,3-diacetamido-2,3-dideoxy-beta-D-glucuronosyltransferase (EC 2.4.1.335): UDP-2,3-diacetamido-2,3-dideoxy-alpha-D-glucuronate + an archaeal dolichyl N-acetyl-alpha-D-glucosaminyl phosphate = UDP + an archaeal dolichyl 3-O-(2,3-diacetamido-2,3-dideoxy-beta-D-glucuronsyl)-N-acetyl-alpha-D-glucosaminyl phosphate
   note: natural substrates, polymer
   ids: MetaCyc RXN-16903; BRENDA BR51449
- beta-1,2-mannobiose phosphorylase (EC 2.4.1.339): beta-D-mannopyranosyl-(1->2)-D-mannopyranose + phosphate = D-mannopyranose + alpha-D-mannose 1-phosphate
   note: natural substrates
   ids: MetaCyc RXN-17501; BRENDA BR51707
- mogroside IE synthase (EC 2.4.1.350): UDP-alpha-D-glucose + mogrol = mogroside IE + UDP
   note: natural substrates
   ids: MetaCyc RXN-18997; BRENDA BR52256
- glucosylglycerate phosphorylase (EC 2.4.1.352): 2-O-(alpha-D-glucopyranosyl)-D-glycerate + phosphate = alpha-D-glucopyranose 1-phosphate + D-glycerate
   note: natural substrates
   ids: MetaCyc RXN-18999; BRENDA BR52322
- sordaricin 6-deoxyaltrosyltransferase (EC 2.4.1.353): GDP-6-deoxy-alpha-D-altrose + sordaricin = 4'-O-demethylsordarin + GDP
   note: natural substrates
   ids: MetaCyc RXN-18996; BRENDA BR52383
- acylphloroglucinol glucosyltransferase (EC 2.4.1.358): UDP-alpha-D-glucose + 2-acylphloroglucinol = UDP + 2-acylphloroglucinol 1-O-beta-D-glucoside
   note: natural substrates, generic
   ids: MetaCyc RXN-18606; BRENDA BR52484
- glucosylglycerol phosphorylase (configuration-retaining) (EC 2.4.1.359); sucrose phosphorylase (EC 2.4.1.7): 2-O-alpha-D-glucopyranosyl-glycerol + phosphate = alpha-D-glucose 1-phosphate + glycerol
   note: natural substrates
   ids: MetaCyc RXN-19624; BRENDA BR52535
- 2-hydroxyflavanone C-glucosyltransferase (EC 2.4.1.360): UDP-glucose + 2'-Hydroxy-beta-oxodihydrochalcone <=> UDP + 3'-(beta-D-Glucopyranosyl)-2'-hydroxy-beta-oxodihydrochalcone
   note: natural substrates
   ids: MetaCyc RXN-18732; BRENDA BR52583
- GDP-mannose:di-myo-inositol-1,3'-phosphate beta-1,2-mannosyltransferase (EC 2.4.1.361): GDP-alpha-D-mannose + bis(myo-inositol) 1,3'-phosphate = GDP + 2-O-(beta-D-mannosyl)-bis(myo-inositol) 1,3'-phosphate
   note: natural substrates
   ids: MetaCyc RXN-19965; BRENDA BR52645
- EGF-domain serine glucosyltransferase (EC 2.4.1.376): UDP-alpha-D-glucose + [protein with EGF-like domain]-L-serine = UDP + [protein with EGF-like domain]-3-O-(beta-D-glucosyl)-L-serine
   note: natural substrates, protein
   ids: MetaCyc RXN-21074; BRENDA BR53076
- solabiose phosphorylase (EC 2.4.1.389): beta-D-glucopyranosyl-(1->3)-D-galactose + phosphate = D-galactose + alpha-D-glucose 1-phosphate
   note: natural substrates
   ids: MetaCyc RXN-23100; BRENDA BR53468
- 4,6-alpha-glucanotransferase (EC 2.4.1.B34): maltohexaose + H2O = D-glucose + maltopentaose
   note: natural substrates
   ids: MetaCyc RXN-14282; BRENDA BS115900
- glycogen phosphorylase (EC 2.4.1.1): maltotetraose + glucose 1-phosphate = maltopentaose + phosphate
   note: natural substrates
   ids: MetaCyc RXN-14284; SABIO-RK 10119,6523; BRENDA BS321857,BS377138
- glycogen phosphorylase (EC 2.4.1.1): maltopentaose + glucose 1-phosphate = maltohexaose + phosphate
   note: natural substrates
   ids: MetaCyc RXN-14285; SABIO-RK 10080; BRENDA BS321858,BS377137
- glycogen phosphorylase (EC 2.4.1.1): maltohexaose + glucose 1-phosphate = maltoheptaose + phosphate
   note: natural substrates
   ids: MetaCyc RXN-14286; SABIO-RK 10132,7988; BRENDA BS321859,BS377133
-  (EC 2.4.1); sinapate 1-glucosyltransferase (EC 2.4.1.120); indole-3-acetate beta-glucosyltransferase (EC 2.4.1.121); hydroxycinnamate 4-beta-glucosyltransferase (EC 2.4.1.126); gallate 1-beta-glucosyltransferase (EC 2.4.1.136); cinnamate beta-D-glucosyltransferase (EC 2.4.1.177); flavone 7-O-beta-glucosyltransferase (EC 2.4.1.81): UDP-alpha-D-glucose + 4-coumaric acid = UDP + 1-O-(4-coumaroyl)-beta-D-glucose
   note: natural substrates
   ids: KEGG R08534; MetaCyc RXN-22902; SABIO-RK 14462; BRENDA BS322020
-  (EC 2.4.1); galactolipid galactosyltransferase (EC 2.4.1.184): 1,2-diacyl-3-O-(beta-D-galactosyl)-sn-glycerol + 1,2-diacyl-3-O-(beta-D-galactosyl)-sn-glycerol = 1,2-diacyl-3-O-[alpha-D-galactosyl-(1->6)-beta-D-galactosyl]-sn-glycerol + 1,2-diacyl-sn-glycerol
   note: natural substrates, generic
   ids: MetaCyc RXN-9977; BRENDA BS322274
- sterol 3beta-glucosyltransferase (EC 2.4.1.173); sarsapogenin 3beta-glucosyltransferase (EC 2.4.1.193): UDPglucose + stigmast-5-en-3beta-ol = UDP + stigmast-5-en-3beta-ol 3-O-beta-D-glucoside
   note: natural substrates
   ids: MetaCyc RXN-12128; SABIO-RK 10315; BRENDA BS322419
- dextrin dextranase (EC 2.4.1.2): isomaltose = dextran
   note: natural substrates, polymer
   ids: MetaCyc 3.2.1.94-RXN; BRENDA BS322442
-  (EC 2.4.1); phenol beta-glucosyltransferase (EC 2.4.1.35): UDPglucose + salicyl aldehyde = UDP + 2-(beta-D-glucopyranosyloxy)benzaldehyde
   note: natural substrates
   ids: MetaCyc RXN-18821; BRENDA BS322691
-  (EC 2.4.1); phenol beta-glucosyltransferase (EC 2.4.1.35); flavonol 3-O-glucosyltransferase (EC 2.4.1.91): UDPglucose + 6-hydroxyflavone = UDP + 6-hydroxyflavone 6-beta-D-glucoside
   note: The gene product of UGT73C6 catalyzed the formation of quercetin-3-O-rhamnoside-7-O-gucoside in vitro. This product is also missing from ugt73C6 mutant plants.  Therefore, the enzyme is considered a UDP-glucose:flavonol-3-O-glycoside-7-O-glucosyltransferase.  6-hydroxyflavone was a substrate in vitro |CITS: [12900416]|, but the activity of this enzyme with 6-hydroxyflavone in planta remains uncertain.; natural substrates
   ids: MetaCyc RXN-8354; BRENDA BS322720
- N-acylsphingosine galactosyltransferase (EC 2.4.1.47): UDPgalactose + 2-(2-hydroxyacyl)sphingosine = 1-(beta-D-galactosyl)-2-(2-hydroxyacyl)sphingosine + UDP
   note: natural substrates, generic
   ids: KEGG R04322; MetaCyc 2.4.1.45-RXN; BRENDA BS322799
- N-acetyllactosaminide 3-alpha-galactosyltransferase (EC 2.4.1.87): UDP-galactose + beta-D-galactosyl-1,4-N-acetyl-D-glucosamine = UDP + alpha-D-galactosyl-1,3-beta-D-galactosyl-1,4-N-acetyl-D-glucosamine
   note: natural substrates
   ids: KEGG R04531,R06145; MetaCyc 2.4.1.124-RXN; BRENDA BS323025
- sucrose-1,6-alpha-glucan 3(6)-alpha-glucosyltransferase (EC 2.4.1.125); mutansucrase (EC 2.4.1.372): sucrose + [(1->3)-alpha-D-glucosyl]n = D-fructose + [(1->3)-alpha-D-glucosyl]n+1
   note: natural substrates, polymer
   ids: MetaCyc RXN-20085; BRENDA BR52996,BS354156
- sterol 3beta-glucosyltransferase (EC 2.4.1.173): UDP-glucose + ergosterol = UDP + ergosterol 3-beta-D-glucoside
   note: natural substrates
   ids: MetaCyc RXN-16975; SABIO-RK 10316; BRENDA BS354601
- sucrose phosphorylase (EC 2.4.1.7): p-nitrophenyl alpha-D-galactopyranoside + H2O = p-nitrophenol + alpha-D-galactose
   note: natural substrates
   ids: MetaCyc RXN-17830; SABIO-RK 9869; BRENDA BS371088,BS374141
- 4,6-alpha-glucanotransferase (EC 2.4.1.B34): maltopentaose + H2O = maltotetraose + beta-D-glucose
   note: natural substrates
   ids: MetaCyc RXN-14281; SABIO-RK 10219; BRENDA BS373757,BS435607
- anthocyanidin 3-O-glucosyltransferase (EC 2.4.1.115); flavonol 3-O-glucosyltransferase (EC 2.4.1.91): UDP-glucose + peonidin = UDP + peonidin 3-O-beta-D-glucoside
   note: natural substrates
   ids: MetaCyc RXN-17675; BRENDA BS374862
- glucuronosyltransferase (EC 2.4.1.17): UDP-glucuronate + mycophenolic acid = UDP + mycophenolic acid-acyl-glucuronide
   note: natural substrates, generic
   ids: MetaCyc RXN-13607; BRENDA BS375363
- glucuronosyltransferase (EC 2.4.1.17): UDP-glucuronate + mycophenolic acid = UDP + mycophenolic acid-phenyl-glucuronide
   note: natural substrates
   ids: MetaCyc RXN-13608; BRENDA BS375364
-  (EC 2.4.1); glucuronosyltransferase (EC 2.4.1.17): UDP-glucuronate + 3,17-estradiol = UDP + 3-estradiol 17-O-glucuronide
   note: natural substrates
   ids: MetaCyc RXN-19623; BRENDA BS378074
- oligosaccharide 4-alpha-D-glucosyltransferase (EC 2.4.1.161); 4-alpha-glucanotransferase (EC 2.4.1.25): amylose + H2O = malto-oligosaccharides
   note: natural substrates, polymer
   ids: MetaCyc 2.4.1.161-RXN,ALPHA-AMYL-RXN; BRENDA BS380468
- 6G-fructosyltransferase (EC 2.4.1.243): 1F,6G-di-beta-D-fructofuranosylsucrose + sucrose = 1-kestose + 1-kestose
   note: natural substrates
   ids: MetaCyc RXN-15258; BRENDA BS380883
- cinnamate beta-D-glucosyltransferase (EC 2.4.1.177): 4-aminobenzoic acid + UDP-glucose = UDP + 4-aminobenzoyl-beta-D-glucoside
   note: natural substrates
   ids: MetaCyc RXN-6142; BRENDA BS387417
- glucosyl-3-phosphoglycerate synthase (EC 2.4.1.266): ADP-alpha-D-glucose + D-3-phosphoglycerate = ADP + 2-O-(alpha-D-glucopyranosyl)-3-phospho-D-glycerate
   note: The enzyme is involved in biosynthesis of 2-(α-D-glucopyranosyl)-D-glycerate via the two-step pathway in which glucosyl-3-phosphoglycerate synthase catalyses the conversion of |FRAME: GDP-D-GLUCOSE| and |FRAME: G3P| into |FRAME: CPD-9189|, which is then converted to |FRAME: CPD-9190| by (|FRAME: RXN-8852 "EC 3.1.3.-"|), glucosyl-3-phosphoglycerate phosphatase. The activity is dependent on divalent cations (Mn2+, Co2+, or Mg2+). The enzyme from |FRAME: TAX-309805| shows moderate flexibility on the sugar donor concerning the nucleotide moiety (UDP-glucose, ADP-glucose, GDP-glucose) but is strictly specific for glucose. The enzyme is also strictly specific for 3-phospho-D-glycerate as acceptor |CITS: [17189358]|. The enzyme from |FRAME: TAX-29291| is strictly specific for GDP-glucose and 3-phospho-D-glycerate |CITS: [16428406]|. This enzyme catalyses the first glucosylation step in methylglucose lipopolysaccharide biosynthesis in mycobacteria |CITS: [19015727][19052364]|.; natural substrates
   ids: MetaCyc RXN-21298; BRENDA BS399889
- dextransucrase (EC 2.4.1.5);  (EC 2.4.1.ev): sucrose + isomaltose = D-fructose + isomaltotriose
   note: natural substrates
   ids: MetaCyc RXN-23251; BRENDA BS410337
- baicalein 7-O-glucuronosyltransferase (EC 2.4.1.253): UDP-D-glucuronate + 4',5,6,7-tetrahydroxyflavone = UDP + 4',5,6,7-tetrahydroxyflavone 7-O-beta-D-glucuronate
   note: natural substrates
   ids: MetaCyc RXN-14058; SABIO-RK 14554; BRENDA BS410445
-  (EC 2.4.1); glucosylglycerate synthase (EC 2.4.1.268); mannosylglycerate synthase (EC 2.4.1.269): GDP-alpha-D-glucose + D-glycerate = 2-O-(alpha-D-glucopyranosyl)-D-glycerate + GDP
   note: natural substrates
   ids: MetaCyc RXN-14902; BRENDA BS410834
- soyasapogenol glucuronosyltransferase (EC 2.4.1.262): UDP-D-glucuronate + soyasapogenol A = UDP + soyasapogenol A 3-O-D-glucuronide
   note: natural substrates
   ids: MetaCyc RXN-14287; BRENDA BS417747
- amylosucrase (EC 2.4.1.4);  (EC 2.4.1.ev): sucrose + maltose = D-fructose + maltotriose
   note: natural substrates
   ids: MetaCyc RXN-23250; BRENDA BS421559,BS434813
- monogalactosyldiacylglycerol synthase (EC 2.4.1.46): UDP-galactose + sn-1-oleoyl-sn-2-palmitoyl-glycerol = UDP + 3-beta-D-galactosyl-sn-1-oleoyl-sn-2-palmitoyl-glycerol
   note: natural substrates, generic
   ids: MetaCyc RXN-16027; BRENDA BS421649
-  (EC 2.4.1); 1,4-beta-mannosyl-N-acetylglucosamine phosphorylase (EC 2.4.1.320): N,N'-diacetylchitobiose + alpha-D-mannose 1-phosphate = beta-1,4-D-mannopyranosyl-beta-1,4-N-acetyl-D-glucosaminyl-beta-1,4-N-acetyl-D-glucosamine + phosphate
   note: natural substrates
   ids: MetaCyc RXN-16018; SABIO-RK 14233; BRENDA BS426714
- validoxylamine A glucosyltransferase (EC 2.4.1.338): UDP-alpha-D-glucose + 1,1'-bis-valienamine = validienamycin + UDP + H+
   note: natural substrates
   ids: MetaCyc RXN-17382; BRENDA BS436574
-  (EC 2.4.1); acylphloroglucinol glucosyltransferase (EC 2.4.1.358); flavone 7-O-beta-glucosyltransferase (EC 2.4.1.81): UDP-alpha-D-glucose + 7-hydroxyflavone = UDP + 7-[(beta-D-glucopyranosyl)oxy]flavone
   note: The gene product of UGT73C6 catalyzed the formation of quercetin-3-O-rhamnoside-7-O-gucoside in vitro. This product is also missing from ugt73C6 mutant plants.  Therefore, the enzyme is considered a UDP-glucose:flavonol-3-O-glycoside-7-O-glucosyltransferase.  7-hydroxyflavone was a substrate in vitro |CITS: [12900416]|, but the activity of this enzyme with 7-hydroxyflavone in planta remains uncertain.; natural substrates
   ids: MetaCyc RXN-8355; BRENDA BS445941
- ginsenoside 20-O-glucosyltransferase (EC 2.4.1.363): UDP-alpha-D-glucose + dammarenediol II = UDP + 20S-O-beta-(D-glucosyl)-dammarenediol II
   note: natural substrates
   ids: MetaCyc RXN-19702; BRENDA BS448220
- trehalose 6-phosphate phosphorylase (EC 2.4.1.216): alpha,alpha-trehalose 6-phosphate + phosphate = glucose 6-phosphate + beta-D-glucose 1-phosphate
   note: natural substrates
   ids: KEGG R05767,R06044; SABIO-RK 8495; BRENDA BR37107
- peptidoglycan glycosyltransferase (EC 2.4.1.129): [GlcNAc-(1->4)-Mur2Ac(oyl-L-Ala-gamma-D-Glu-L-Lys-D-Ala-D-Ala)]n-diphosphoundecaprenol + GlcNAc-(1->4)-Mur2Ac(oyl-L-Ala-gamma-D-Glu-L-Lys-D-Ala-D-Ala)-diphosphoundecaprenol = [GlcNAc-(1->4)-Mur2Ac(oyl-L-Ala-gamma-D-Glu-L-Lys-D-Ala-D-Ala)]n+1-diphosphoundecaprenol + undecaprenyl diphosphate
   note: natural substrates, generic, polymer
   ids: KEGG R06178,R06179; BRENDA BR44153
- glucuronosyltransferase (EC 2.4.1.17): UDP-alpha-D-glucuronate + acceptor = UDP + acceptor beta-D-glucuronoside
   note: natural substrates
   ids: BRENDA BR44173
- lipopolysaccharide N-acetylmannosaminouronosyltransferase (EC 2.4.1.180): UDP-N-acetyl-alpha-D-mannosaminouronate + N-acetyl-alpha-D-glucosaminyl-diphospho-ditrans,octacis-undecaprenol = UDP + N-acetyl-beta-D-mannosaminouronyl-(1->4)-N-acetyl-alpha-D-glucosaminyl-diphospho-ditrans,octacis-undecaprenol
   note: natural substrates
   ids: KEGG R04477; BRENDA BR44178
- dextrin dextranase (EC 2.4.1.2): [(1->4)-alpha-D-glucosyl]n + [(1->6)-alpha-D-glucosyl]m = [(1->4)-alpha-D-glucosyl]n-1 + [(1->6)-alpha-D-glucosyl]m+1
   note: natural substrates, polymer
   ids: KEGG R02121,R06184; MetaCyc DEXTRIN-DEXTRANASE-RXN; BRENDA BR44191
- glucuronosyl-N-acetylglucosaminyl-proteoglycan 4-alpha-N-acetylglucosaminyltransferase (EC 2.4.1.224): UDP-N-acetyl-D-glucosamine + beta-D-glucuronosyl-(1->4)-N-acetyl-alpha-D-glucosaminyl-proteoglycan = UDP + N-acetyl-alpha-D-glucosaminyl-(1->4)-beta-D-glucuronosyl-(1->4)-N-acetyl-alpha-D-glucosaminyl-proteoglycan
   note: natural substrates
   ids: KEGG R07334; BRENDA BR44198
- N-acetylglucosaminyl-proteoglycan 4-beta-glucuronosyltransferase (EC 2.4.1.225): UDP-alpha-D-glucuronate + N-acetyl-alpha-D-glucosaminyl-(1->4)-beta-D-glucuronosyl-proteoglycan = UDP + beta-D-glucuronosyl-(1->4)-N-acetyl-alpha-D-glucosaminyl-(1->4)-beta-D-glucuronosyl-proteoglycan
   note: natural substrates
   ids: KEGG R07335; BRENDA BR44199
- alpha,alpha-trehalose-phosphate synthase (UDP-forming) (EC 2.4.1.15); alpha,alpha-trehalose-phosphate synthase (ADP-forming) (EC 2.4.1.347); alpha,alpha-trehalose-phosphate synthase (GDP-forming) (EC 2.4.1.36): GDP-glucose + glucose 6-phosphate = GDP + alpha,alpha-trehalose 6-phosphate
   note: natural substrates
   ids: KEGG R02168,R06125; BRENDA BR44217
- fucosylgalactoside 3-alpha-galactosyltransferase (EC 2.4.1.37): UDP-alpha-D-galactose + alpha-L-fucosyl-(1->2)-D-galactosyl-R = UDP + alpha-D-galactosyl-(1->3)-[alpha-L-fucosyl(1->2)]-D-galactosyl-R
   note: natural substrates
   ids: KEGG R04548; BRENDA BR44218,BS322733
- glycoprotein-fucosylgalactoside alpha-N-acetylgalactosaminyltransferase (EC 2.4.1.40): UDP-N-acetyl-alpha-D-galactosamine + glycoprotein-alpha-L-fucosyl-(1->2)-D-galactose = UDP + glycoprotein-N-acetyl-alpha-D-galactosaminyl-(1->3)-[alpha-L-fucosyl-(1->2)]-D-galactose
   note: natural substrates
   ids: KEGG R04423; BRENDA BR44221,BS322762
- lipopolysaccharide 3-alpha-galactosyltransferase (EC 2.4.1.44): UDP-alpha-D-galactose + lipopolysaccharide = UDP + 3-alpha-D-galactosyl-[lipopolysaccharide glucose]
   note: natural substrates, generic, polymer
   ids: KEGG R01997; BRENDA BR44224
- poly(glycerol-phosphate) alpha-glucosyltransferase (EC 2.4.1.52): n UDP-alpha-D-glucose + 4-O-{poly[(2R)-glycerophospho]-(2R)-glycerophospho}-N-acetyl-beta-D-mannosaminyl-(1->4)-N-acetyl-alpha-D-glucosaminyl-diphospho-ditrans,octacis-undecaprenol = n UDP + 4-O-{poly[(2R)-2-alpha-D-glucosyl-1-glycerophospho]-(2R)-glycerophospho}-N-acetyl-beta-D-mannosaminyl-(1->4)-N-acetyl-alpha-D-glucosaminyl-diphospho-ditrans,octacis-undecaprenol
   note: natural substrates
   ids: BRENDA BR44232
- poly(ribitol-phosphate) beta-glucosyltransferase (EC 2.4.1.53): n UDP-alpha-D-glucose + 4-O-[(1-D-ribitylphospho)n-(1-D-ribitylphospho)-(2R)-1-glycerophospho]-N-acetyl-beta-D-mannosaminyl-(1->4)-N-acetyl-alpha-D-glucosaminyl-diphospho-ditrans,octacis-undecaprenol = n UDP + 4-O-[(2-beta-D-glucosyl-1-D-ribitylphospho)n-(1-D-ribitylphospho)-(2R)-1-glycerophospho]-N-acetyl-beta-D-mannosaminyl-(1->4)-N-acetyl-alpha-D-glucosaminyl-diphospho-ditrans,octacis-undecaprenol
   note: natural substrates, polymer
   ids: BRENDA BR44233
- lipopolysaccharide N-acetylglucosaminyltransferase (EC 2.4.1.56): UDP-N-acetyl-alpha-D-glucosamine + lipopolysaccharide = UDP + N-acetyl-alpha-D-glucosaminyllipopolysaccharide
   note: natural substrates
   ids: KEGG R01996; SABIO-RK 2035; BRENDA BR44235
-  (EC 2.4.1); lipopolysaccharide glucosyltransferase I (EC 2.4.1.58): UDP-glucose + lipopolysaccharide = UDP + D-glucosyl-lipopolysaccharide
   note: natural substrates, generic, polymer
   ids: KEGG R01994; BRENDA BR44237,BS322857
- poly(ribitol-phosphate) alpha-N-acetylglucosaminyltransferase (EC 2.4.1.70): n UDP-N-acetyl-alpha-D-glucosamine + 4-O-(D-ribitylphospho)n-di[(2R)-1-glycerophospho]-N-acetyl-beta-D-mannosaminyl-(1->4)-N-acetyl-alpha-D-glucosaminyl-diphospho-ditrans,octacis-undecaprenol = n UDP + 4-O-(2-N-acetyl-alpha-D-glucosaminyl-D-ribitylphospho)n-di[(2R)-1-glycerophospho]-N-acetyl-beta-D-mannosaminyl-(1->4)-N-acetyl-alpha-D-glucosaminyl-diphospho-ditrans,octacis-undecaprenol
   note: natural substrates, polymer
   ids: BRENDA BR44244